Main effect neural activation during sucrose taste processing
Altered insula response to sweet taste processing after recovery from anorexia and bulimia nervosa. Tyson A. Oberndorfer, et al. Am J Psychiatry. 2013 Oct 1;170(10):1143-1151. PMC3971875, F1

Main effect neural activation during sucrose taste processing. Taste pathway: Chemoreceptors on the tongue detect the sweet taste. This signal transmits through the spinal cord and into the brainstem. The thalamus (purple) relays this information to the primary gustatory cortex, which is interconnected with the anterior insula (green). The anterior insula is a vital component of the ventral neurocircuit, or limbic system, through its connections with the amygdala (blue), the anterior cingulate cortex (ACC; turquoise) and the orbitofrontal cortex (OFC; yellow). Afferents from cortical structures involved in the ventral neurocircuit are directed to the ventral striatum (VS); cortical structures more involved in cognitive strategies, forming a dorsal neurocircuit that includes the dorsolateral prefrontal cortex (DLPFC; pink), send inputs to the dorsal striatum (DS).
